Serotonin receptor 4/6/7 and NR3C signaling (part 1 of 2)
Organism: Bos taurus. WikiPathways WP3272.
This pathway was inferred from Homo sapiens pathway WP734 with a 86.0% conversion rate.
Classified as: neuron; serotonin signaling pathway

This pathway depicts the downstream signaling of serotonin via receptors 4, 6, and 7, resulting in the activation of EGR1 and NR3C1.

Interactions (the order is not curated; it follows the arrows of the diagram):
1. serotonin is required for HTR4 (Direct Regulation serotonin --+> HTR4)
2. serotonin is linked to HTR6 (Binding HTR6 ---- serotonin; 10781004 Among the 5-HT receptor subtypes identified in the rat, 5-HT(4(a,b)), 5-HT(6) and 5-HT(7(a,b,c)) activate adenylyl cyclase (AC).; PMID 10781004)
3. serotonin is linked to HTR7 (Binding HTR7 ---- serotonin; 14724213 During development, serotonin (5-HT) influences transcription of hippocampal GR mRNA via the 5-HT7 receptor.; PMID 14724213)
4. HTR4 is linked to GNAS (Binding GNAS ---- HTR4; 11752209 Guanosine-5'-O-(3-[35S]thio)triphosphate binding on membranes and cAMP assays in whole cells revealed that only the h5-HT4b isoform coupled to Galphai/o-proteins in addition to its well-documented Galphas coupling. In contrast, the h5-HT4a receptor coupled only to Galphas-proteins, however, was able to trigger an increase in the intracellular calcium concentration ([Ca(2+)]i).; PMID 11752209)
5. GNAS is required for ADCY (Direct Regulation GNAS --+> ADCY; 10542136 The modified Gsalpha activates adenylate cyclase and leads to a dramatic increase in intracellular cAMP. 1908778 (Organ: spleen) The endogenous GTP-dependent ADP-ribosylation of Gs alpha stimulated basal adenylyl cyclase activity. 9057106 Purified type II adenylyl cyclase was stimulated by forskolin and Gs alpha, but not by protein kinase C-alpha. 8713997 (Tissue: smooth muscle) G alpha(s) and G alpha(i) stimulate and inhibit adenylyl cyclase, respectively and control cAMP formation. 9316442 PTH activation of PLC was blocked by antiserums to G alpha q-11 and activation of adenylyl cyclase by G alpha s antiserums. 7985086 (Tissue: thyroid) Activating mutations of protein Gs alpha that stimulates adenylyl cyclase are present in a subset of thyroid adenomas. 15546818 However, preincubation of Galpha(s) with GTPgammaS followed by addition of Cu(2+) or Zn(2+) did not alter the ability of Galpha(s) to stimulate AC activity.; PMID 10542136, 1908778, 9057106, 8713997, 9316442, 7985086, 15546818)
6. ADCY is required for Cyclic AMP (Mol Synthesis ADCY --+> Cyclic AMP; PMID 12060777, 1683468)
7. Cyclic AMP is required for PKA (dashed line; Regulation Cyclic AMP --+> PKA; 8382677 Ca,phospholipid-dependent (PKC) and cAMP-dependent (PKA) protein kinases phosphorylate the alpha-subunit of the Na,K-ATPase from duck salt gland with the incorporation of 0.3 and 0.5 mol 32P/mol of alpha-subunit, respectively. 8393279 The data indicate that AVP mediates its effect through a cAMP-dependent pathway involving PKA activation whose target is the G protein pathway that regulates apical epithelial Na+ channel activity.; PMID 8382677, 8393279)
8. PKA is required for RAP1A (Prot Modification PKA --+> RAP1A; 10217295 PKA phosphorylates Rap-1 at Ser 179 and leads to its activation.; PMID 10217295)
9. PKA is required for ATF1 (Prot Modification PKA --+> ATF1; 7713937 In turn, activated protein kinase A phosphorylates a number of transcription factors including cAMP response element binding protein, cAMP response element modulator, and activating transcription factor 1 ( 29 ) which bind to their respective response elements in the nucleus and result in altered patterns of gene transcription.; PMID 7713937)
10. PKA is required for CREB1 (ProtModification PKA --+> CREB1; 11181532 PKA is known to phosphorylate and increase the transcriptional activity of several closely related transcription factors in the bZIP family, namely cAMP response element binding protein (CREB), cAMP response element modulator (CREM), and activating transcription factor-1 (ATF-1) (reviewed in Ref. 63 ). 17464208 (CellType: macrophage, CellLineName: RAW264.7) These results indicate that PKA phosphorylates CREB and so induces VEGF gene expression.; PMID 11181532, 17464208)
11. RAP1A is required for BRAF (Direct Regulation RAP1A --+> BRAF; 9094716 (CellType: neural, CellLineName: PC 12) Rap1, activated by mutation or by the cAMP-dependent protein kinase PKA, is a selective activator of B-Raf and an inhibitor of Raf-1. 10976102 (CellType: fibroblast, CellLineName: Swiss 3T3) Rap1 then activates B-Raf and thereby MEK and ERK ( 38 , 53-55 ). 15572664 By recruiting a different set of adapter proteins, TrkA causes an activation of Rap-1 that stimulates B-Raf. 12855697 (Tissue: lymph, CellType: t cell) Recent studies indicate that Rap1 activates B-Raf by recruiting B-Raf to the membrane. 11950876 Rap1, a Ras-related G protein, has been reported to activate B-Raf but to inhibit Raf-1 (Vossler et al., 1997 ). 10854065 (CellType: spermatid) Moreover, in mouse spermatids, i.e., the haploid cytodifferentiating cells, a so far unidentified protein complex formed by endogenous Rap1/B-Raf/14-3-3 theta can be coimmunoprecipitated. 15064721 Our study further showed that the E1/4 cell-specific B-Raf activity was stimulated by PLC gamma and subsequent Rap1 activation.; PMID 9094716, 10976102, 15572664, 12855697, 11950876, 10854065, 15064721)
12. BRAF is required for MAP2K1 (Prot Modification BRAF --+> MAP2K1; 7731720 However, there has been no evidence for a direct interaction between B-Raf and Mek-1. 12218141 (CellType: neutrophil) This is consistent with other findings that C5a causes the activation of Raf-1 and B-Raf, which are upstream stimulators of MEK-1 in human neutrophils, with a peak of activation at 5 min, followed by suppressed activation thereafter ( 38 ). 15153095 In addition, MEK1/2 can be activated by B-Raf, a neuron-enriched isoform of Raf, which is in turn activated by a cAMP-responsive Ras homologue called Rap-1 [ 41 ]. 12351703 V., Calleja V., Scimeca J.-C., Filloux C., Calothy G. and Van Obberghen E. (1995) Regulation of the MAP kinases cascade in PC12 cells: B-Raf activates MEK-1 (MAP kinase or ERK kinase) and is inhibited by cAMP. 12167697 Reactions were immunoblotted as indicated. (B) The reactions were identical to those for panel A, except that recombinant WT-MEK1 activated by recombinant B-Raf in vitro was used to phosphorylate the immunoprecipitated ERKs.; PMID 7731720, 12218141, 15153095, 12351703, 12167697, 9361191)
13. BRAF is required for MAP2K2 (Prot Modification BRAF --+> MAP2K2; 9733801 (CellLineName: COS I) A , quantitative analysis of the interaction of Raf-1 and B-Raf with MEK-1 and MEK-2 in the yeast two-hybrid system. 12738761 Next, actions of the D2 receptor on c-Raf and B-Raf, which phosphorylate MEK1/2, were examined (Fig. 10 ).; PMID 9733801, 12738761)
14. MAP2K1 is required for MAPK3 (Prot Modification MAP2K1 --+> MAPK3; PMID 15657416, 9724043)
15. MAP2K1 is required for MAPK1 (Prot Modification MAP2K1 --+> MAPK1; PMID 9891015, 15805288)
16. MAPK3 is required for RPS6K (Prot Modification MAPK3 --+> RPS6K; 12562867 Insulin-stimulated MAP-2 kinase phosphorylates and activates ribosomal protein S6 kinase II. 11895866 (CellLineName: A431) Silibinin inhibits constitutive activation of MAPK/ERK1/2 in A431 cells. 9395450 ERK1/2 has been shown to phosphorylate and activate pp90 rsk , leading to phosphorylation of S6 protein and increased protein synthesis. 14715266 (Tissue: marrow, CellType: osteoblast, CellLineName: CFU-O) H(2)O(2) treatment stimulated phospholipase C-gamma1 (PLC-gamma1), extracellular signal-regulated kinase 1/2 (ERK1/2), and NF-kappaB signaling but inhibited p38 mitogen-activated protein kinase (MAPK) activation. 9039124 (Organ: umbilical vein, Tissue: smooth muscle, CellLineName: RASMCs) To further confirm the specificity of these results implicating the MAPK pathway, an antisense oligodeoxynucleotide (ODN) directed against the initiation translation site of rat ERK-1 and ERK-2 mRNA was used to suppress MAP kinase synthesis and function in rat VSMCs.; PMID 12562867, 11895866, 9395450, 14715266, 9039124)
17. MAPK3 is required for RPS6KA5 (Prot Modification MAPK3 --+> RPS6KA5; 12414794 ATF1 can be phosphorylated by mitogen- and stress-activated protein kinase 1 (MSK1), which is activated by EGF and ERK1/2.; PMID 12414794)
18. MAPK3 is required for MAPKAPK2 (Prot Modification MAPK3 --+> MAPKAPK2; 7592979 In this article we use a recombinant glutathione S -transferase (GST)-MAPKAP kinase 2-fusion protein and various mutants to study the mechanism of activation of MAPKAP kinase 2 by p44 (ERK1) and p38/40 (RK) in vitro . 10753939 The ERK1 and ERK2 activator, MEK1 , has also been observed to activate MAPKAPK2 ( 58 ).; PMID 7592979, 10753939)
19. MAPK3 is required for ELK4 (Prot Modification MAPK3 --+> ELK4; 9130707 Sap-1a is phosphorylated by ERK-1.; PMID 9130707)
20. MAPK3 is required for ELK1 (Prot Modification MAPK3 --+> ELK1; 11463794 (CellLineName: COS-7) A, phosphorylation of Elk1 by HA-ERK1 and HA-ERK1b. 12498787 Since Erk1 and Erk2 regulate transcription from the Fos serum response element (SRE) by phosphorylating the ternary complex factors Elk-1 and SAP-1 ( Treisman, 1995 ), we examined the effect of integrin ligation on the Fos SRE. 12032150 (Organ: kidney, CellLineName: Madin Darby) In the nucleus, activated ERK1/2 continuously phosphorylate Elk-1, leading to the prolonged expression of c- fos , which results in the expression of several genes such as matrix metalloproteinase (mmp)-9 ; MMP-9 activity is required for the induction of the cell motility response. 11297525 (Tissue: marrow) In addition, the activation of ERK1/2 correlated with increased activation of the downstream transcription factor Elk-1. 11782488 (Tissue: cortex, CellType: neural, CellLineName: PC 12) It was also reported that BMK1 activation is required for neurotrophin stimulation of MEF2C in both cortical neurons and PC12 cells, distinct from ERK1/2-induced activation of Elk1 and CREB transcription factors ( 30 ). 11751459 (Tissue: lymph, CellLineName: reh) On bryo 1 treatment, the activity of ERK2 (p42) rapidly increased, with ERK1 (p44) protein levels remaining constant. p44/42 immunoprecipitates from lysates of bryo 1-treated cells had increased their ability to phosphorylate the transcription factor Elk-1. 10024371 (Organ: liver, Tissue: fat, CellType: eosinophil, CellLineName: CWSV1) Induction of the SRE occurs upon formation of a ternary complex with serum response factor, p62 TCF , and the SRE. 118 ERK1/2 was shown to phosphorylate p62 TCF (also known as elk-1 or SAP-1), resulting in enhanced ternary complex formation. 119 Thus, the SRE present in the c- fos promoter may be regulated by angiotensin II??????stimulated ERK1/2 phosphorylation of p62 TCF , as shown for EGF. 119 Activation of ERK1/2 requires activation of Ras and Raf, events that are regulated by tyrosine phosphorylation.; PMID 11463794, 12498787, 12032150, 11297525, 11782488, 11751459, 10024371)
21. RPS6K is required for CREB1 (Prot Modification RPS6K --+> CREB1; 10098484 However, the MEK inhibitor PD98059 was not able to modulate phosphorylation of CREB at a dose that fully inhibited the phosphorylation of MAP kinase (Fig. 6b ). 10951185 (CellType: dendritic) This could occur via RSK2, a protein kinase activated by MAP kinases/ERKs, that phosphorylates CREB on its activator site serine 133 [ 43 ].; PMID 10098484, 10951185)
22. CREB1 is required for EGR1 (Promoter Binding CREB1 --+> EGR1; 11818496 To examine the effect of GnRH on CREB binding to the Egr-1 promoter CRE, a T3 cell were treated with or without GnRH. 7608156 We demonstrated previously that CREB constitutively binds the CRE in the egr-1 promoter (12).; PMID 11818496, 7608156)
23. EGR1 is required for GR-A (NR3C1) (PromoterBinding EGR1 --+> NR3C1; 16303171 Differences in the DNA methylation pattern between the offspring of High and Low licking/grooming-arched-back mothers emerge over the first week of life, are reversed with cross-fostering, persist into adulthood and are associated with altered histone acetylation and transcription factor (NGFI-A) binding to the glucocorticoid receptor promoter. 15220929 These differences emerged over the first week of life, were reversed with cross-fostering, persisted into adulthood and were associated with altered histone acetylation and transcription factor (NGFI-A) binding to the GR promoter.; PMID 16303171, 15220929)
24. RPS6KA5 is required for ATF1 (Prot Modification RPS6KA5 --+> ATF1; PMID 12414794)
25. ATF1 is required for EGR1 (dashed line; Regulation ATF1 --+> EGR1; 10391889 (CellLineName: 293) We have shown that the phosphorylation of CREB and ATF1 after p38/SAPK2 activation allows their binding to the egr-1 promoter and causes a transient induction of egr-1 .; PMID 10391889)
26. MAPKAPK2 is required for SRF (Prot Modification MAPKAPK2 --+> SRF; 10318869 MAPKAP Kinase 2 Phosphorylates Serum Response Factor in Vitro and in Vivo * Olaf Heidenreich , Armin Neininger � ** , Gerhard Schratt , Raymund Zinck � || , Michael A. 12808055 MAPKAP kinase 2 phosphorylates serum response factor in vitro and in vivo.; PMID 10318869, 12808055)
27. MAPKAPK2 is required for ATF1 (Prot Modification MAPKAPK2 --+> ATF1; 10487749 MK2 phosphorylates the nuclear transcription factors CREB (Tan et al. , 1996 ; Iordanov et al. , 1997 ), ATF-1 (Tan et al. , 1996 ) and SRF (Heidenreich et al. , 1999 ), indicating a role in transcriptional regulation.; PMID 10487749)
28. MAPKAPK2 is required for CREB1 (Prot Modification MAPKAPK2 --+> CREB1; 11278709 PKA , PKC , CaM kinase, CK2 , MAPKAP kinase-2, p60 S6K , and p90 RSK have been reported to phosphorylate CREB . 11006268 It has been reported that MAPKAP kinase-2 phosphorylates CREB in response to fibroblast growth factor in neuroblastoma cells ( 45 ). 11123233 (CellLineName: P0) Furthermore, activation of MAPKAP kinase 2 results in activation of the transcriptional factor CREB ( 44 ) as well as HSP27 in human cells and HSP25 in bovine and murine cells ( 4 , 17 ). 9139689 (CellType: pre B) One of the downstream targets of p38 is the MAPKAP kinase-2, which can activate the transcription factors CREB and ATF-1 ( 18 ) and phosphorylate heat-shock protein hsp27 ( 19 , 20 ). 9422727 (CellLineName: 9L) Although it has been shown that MAPKAPK-2 phosphorylates CREB at Ser-133 in vitro ( 73 ), we did not observe an increase in phosphorylation of CREB by MAPKAPK-2 activated by OA HS. 10487749 MK2 phosphorylates the nuclear transcription factors CREB (Tan et al. , 1996 ; Iordanov et al. , 1997 ), ATF-1 (Tan et al. , 1996 ) and SRF (Heidenreich et al. , 1999 ), indicating a role in transcriptional regulation. 8887554 (CellLineName: sk-n-mc) We show that MAPKAP kinase-2 phosphorylates CREB at Ser133 in vitro, that the FGF- or stress-induced activation of MAPKAP kinase-2 and phosphorylation of CREB and ATF-1 are prevented by similar concentrations of the specific p38 MAP kinase inhibitor SB 203580, and that MAPKAP kinase-2 is the only detectable SB 203580-sensitive CREB kinase in SK-N-MC cell extracts.; PMID 11278709, 11006268, 11123233, 9139689, 9422727, 10487749, 8887554)
29. SRF is linked to ELK1 (Binding ELK1 ---- SRF; 11053438 (Tissue: serum) Activation of Transcription Factor Elk1 during Thapsigargin-induced pip92 Expression-- Previous studies have shown that serum response element (SRE ) present in the pip92 promoter can interact with recombinant serum response factor (SRF ) and Elk1 proteins forming a tertiary complex ( 16 , 25 ). 11839761 (Tissue: serum) When phosphorylated by ERK2, Elk-1 forms a complex with the serum response factor and binds the serum response promoter element to enhance transcription from the c- fos promoter. 10477597 Also, they phosphorylate Elk1, which interacts with the serum response factor and participates in c- fos activation (reviewed in Refs. 18 and 19 ). 12600988 First, it has been concluded from many transfection (permanent and transient) experiments that the serum response factor-ELK1 complex, likely also including the nearby AP-1 proteins, is required for the optimal transcriptional response to growth factors and to phorbol esters (TPA ). 11245588 The three MAP kinase pathways regulate AP-1 activity both by increasing the transcription of the jun and fos genes and by phosphorylation of newly synthesized AP-1 transcription complexes. c-Fos gene transcription is activated by the cooperative interaction of Elk-1 with the serum response factor (SRF).; PMID 11053438, 11839761, 10477597, 12600988, 11245588)
30. SRF is required for EGR1 (Promoter Binding SRF --+> EGR1; 12554779 Our data provide the first evidence that SRF is expressed in granulosa cells and binds the Egr-1 promoter. 16903857 (Organ: hippocampal) However, SRF binding to egr1 promoter sites was constitutive.; PMID 12554779, 16903857)
31. ELK4 is linked to SRF (Binding ELK4 ---- SRF; PMID 11846562, 11406578)
32. MAPK1 is required for RPS6K (Prot Modification MAPK1 --+> RPS6K; PMID 11606615, 11487632, 11259513)
33. MAPK1 is required for RPS6KA5 (Prot Modification MAPK1 --+> RPS6KA5; 11701463 Suppression of ERK and p38 MAPK is required to suppress the activation of MSK1. 12628924 The nuclear kinase MSK1 is activated by both ERK and p38 MAPK.; PMID 11701463, 12628924)
34. MAPK1 is required for MAPKAPK2 (Prot Modification MAPK1 --+> MAPKAPK2; 14688255 This co-expression system was used previously in our laboratory to activate GST-RSK CTD ( 21 ), and ERK2 has been reported to activate MK2 ( 26 ). 8995385 (CellType: leukocyte) First, LY294002, which inhibited Erk-1 and 2 but not p38, failed to inhibit MAPKAPK-2. 8900202 (CellLineName: Pam 212) MBP is an efficient substrate for ERK1 and ERK2, whereas GST-cJun (1-169) includes the activating phosphorylation sites Ser-63 and Ser-73, which have been shown to be phosphorylated by SAPK/JNK but not by ERK1, ERK2, or p38 HOG1 ( 3 ). 2 Similarly, hsp27 is an efficient substrate for MAPKAPK2, which in turn is predominantly activated by p38 HOG1, although MAPKAPK2 can also be phosphorylated in vitro by ERK1 and ERK2 ( 29 , 30 ). -- Fig. 2. 14499342 (CellType: neutrophil) ERK phosphorylated MK2 in vitro and activated MK2 in f-methionyl-leucyl-phenylalanine (FMLP)-stimulated neutrophils. 8846784 (CellLineName: KB) In contrast, full-length GST-MAPKAP kinase-2 was phosphorylated at Thr25 (and not activated) by p42 MAPK, suggesting a role for the N-terminal domain in specifying activation by RK in vivo. 10625698 (Organ: ventricle, CellType: myocyte) Activated MAPK interacts with a number of downstream targets, including the p90 ribosomal S6 kinase (p90 Rsk ) ( 19 ) and MAPK-activated protein kinase-2 (MAPKAP-K2 ) ( 20 , 21 ), which are activated by ERK1/2 and p38 MAPK , respectively. 11463795 (Tissue: skeletal muscle, CellType: adipocyte) With respect to alternative non-PLD/PA mechanisms whereby ERK could conceivably activate PKC-eta/ , it has been reported that ERK-activated MAPK-activated kinase-2 ( 34 , 35 ) and MSK-1 ( 36 ) can act like PDK-1 and/or PDK-2 and phosphorylate PKB on serine 308 and threonine 473 residues.; PMID 14688255, 8995385, 8900202, 14499342, 8846784, 10625698, 11463795)
35. MAPK1 is required for ELK1 (Prot Modification MAPK1 --+> ELK1; 10463587 MAP kinase (MAPK/ERK) phosphorylates Elk-1, which is part of the ternary complex factor that binds to the serum response element in the fos promotor; JNK phosphorylates c-Jun, Elk-1, and ATF-2; and p38 kinase phosphorylates both ternary-complex-factor /Elk-1 and ATF-2. 11520792 (CellType: monocyte) TCFs, such as Elk-1, Sap-1, and Fli-1, are targets of the MAPK pathway. 36 , 37 Our data indicated that phosphorylation of Elk-1 by the MEK-ERK1/2 pathway induces Egr-1 expression in LPS-stimulated monocytes and subsequent TF gene expression. 11812784 (Organ: renal, Tissue: stroma, CellType: b cell, CellLineName: JEG3) Activated ERK1/2 phosphorylated Elk-1, which involves in the induction of the growth-related genes, suggesting that stimulative effects of low-dose irradiation were mediated by ERK1/2 activation. 11090049 (Organ: umbilical vein, Tissue: smooth muscle, CellType: fibroblast) Therefore, it has been proposed that Elk1-dependent gene activation can occur independently of SRE/SRF if it can bind to the promoter efficiently. 50 This proposition is supported by the finding that the phosphorylation of Elk1 by ERK2 increases its ability to bind to DNA without interacting with SRF 54 , 55 and by the fact that Elk1 binding is facilitated in transfection experiments with a reporter gene containing multiple high-affinity Elk1 binding sites 40 , 56 or phosphorylation in its C-terminus. 55 , 57 Even though the 9E3/cCAF promoter does not contain an SRE, Elk1 binds to the Elk1 elements and activates transcription, suggesting that thrombin-induced Elk1 activation does not require cooperation with SRF.; PMID 10463587, 11520792, 11812784, 11090049)
36. MAP2K2 is required for MAPK3 (Prot Modification MAP2K2 --+> MAPK3; 12730329 Two upstream dual specificity enzyme kinases MEK1/MEK2 (MAPKKs) phosphorylate threonine and tyrosine residues of ERK1/2 and initiate an ultrasensitive downstream phosphorylation cascade ( 25 ). 12496361 (Tissue: nerve, CellType: neural) Activated Ras associates with Raf that phosphorylates and activates the mitogen-activated protein (MAP) kinase kinases MEK1 and MEK2, which in turn phosphorylate the MAP kinases ERK1 and ERK2. 12832465 All together, these results indicated that MEK2 is not essential for cell proliferation and ERK1/ERK2 activation in response to mitogens. 12584202 Because MEK1/2 phosphorylates and activates p42/p44MAPK, the inhibitor would be expected to inhibit the phosphorylation of p42/p44MAPK and their downstream targets. 10650934 Cells were pretreated for 30 min with 10 µM PD98059, an inhibitor of MEK1 and -2, the MAPK kinases that are responsible for activation of ERK1 and -2. 11238126 (CellLineName: AML) MEK-1/2 activation correlated with ERK-1/2 activation in 7 of 14 AML cell lines and 2 of 5 CML cell lines. 9927426 (CellType: fibroblast, CellLineName: PC 12) Both p42 and p44MAPK are activated by dual phosphorylation on a threonine and a tyrosine residue, achieved by the dual-specificity kinase MKK1/2. 11983682 (Organ: hippocampal, CellType: neural) Hippocampal neurons were treated with UO126, an inhibitor of MEK1 and MEK2, which can activate ERK1 and ERK2.; PMID 12730329, 12496361, 12832465, 12584202, 10650934, 11238126, 9927426, 11983682)